1-arachidonylglycerol
Salmo salar, Comparative Toxicogenomics Database, MeSH C477658

Effects on cell and tissue processes:
- [Arachidonic Acid results in increased monoacylglycerol biosynthetic process] which results in increased abundance of 1-arachidonylglycerol, in Hepatocytes (PMID 31536758)
- [[Chlorpyrifos co-treated with Eicosapentaenoic Acid co-treated with Arachidonic Acid] results in increased monoacylglycerol biosynthetic process] which results in increased abundance of 1-arachidonylglycerol, in Hepatocytes (PMID 31536758)
- [[Chlorpyrifos co-treated with Eicosapentaenoic Acid] results in increased monoacylglycerol biosynthetic process] which results in increased abundance of 1-arachidonylglycerol, in Hepatocytes (PMID 31536758)
- [Chlorpyrifos results in increased monoacylglycerol biosynthetic process] which results in increased abundance of 1-arachidonylglycerol, in Hepatocytes (PMID 31536758)
- [Eicosapentaenoic Acid results in increased monoacylglycerol biosynthetic process] which results in increased abundance of 1-arachidonylglycerol, in Hepatocytes (PMID 31536758)
- [Arachidonic Acid affects unsaturated fatty acid biosynthetic process] which results in increased abundance of 1-arachidonylglycerol, in Hepatocytes (PMID 31536758)
